# The Peptide-based Nanopore (PepNP) Family (TC 1.D.63)

Transporter Classification Database family. Class 1: Channels/Pores; subclass 1.D: Non-Ribosomally Synthesized Channels.

Re-engineering nature's molecules provides a strategy to obtain nanopores. Lella and Mahalakshmi 2016 reported a peptide engineering strategy through sequence reversal, which was applied onto the first transmembrane peptide of a mycobacteriophage membranoporin protein holin. They redesigned the membrane rupture property of this peptide to form nanopore ion channels with specific properties. The structural characterization and electrophysiology properties of a library of 28 engineered peptides with differing ion channel behaviors was reported. They identified key residues, charge distributions, and hydropathy indices of the peptides that contribute to the channel characteristics. Mahendran 2021 developed a synthetic transmembrane peptide pore built entirely of short synthetic alpha-helical peptides. The formation of a stable uniform ion-selective pore with single-channel electrical recordings was developed. Cyclodextrins blocked the peptide pores. The kinetics of cyclodextrin binding and translocation were determined (Mahendran 2021). The diameters, stabilities, and membrane affinities of peptide pores by DNA-programmed self-assembly have been tuned (Fennouri et al. 2021). De-insertion current analysis of pore-forming peptides and proteins has been reviewed (Shoji 2022).